Caption: The various routes of hydrogen perioxide (H2O2) production and H2O2 removal in plant cells. Enzymatic production of H2O2 in plants requires several enzymes including cell wall peroxidases (Francoz et al., ), oxalate (Hu et al., ), amine oxidases and flavin-containing enzymes (Cona et al., ), glucose oxidases, glycolate oxidases (Chang and Tang, ), and sulfite oxidases (Brychkova et al., ). In these enzymes, some of them may convert O to H2O2 and O2. And others may oxidize their each substrates to generate H2O2in biocatalysis processes. Several non-enzymatic reactions are also known to produce H2O2. In peroxisome, H2O2synthesis is associated with glycolate oxidation during photosynthetic carbon oxidation cycle (Foyer and Noctor, ). In chloroplasts, H2O2 production can be produced by the reduction of O by photosynthetic electron transport (PET) chain. H2O2 in chloroplast also may be detected at the manganese-containing, oxygen evolving complex which is the donor site of photosystem II. Moreover, H2O2 could be generated in mitochondria through aerobic respiration because O is produced from complexes I and III in the electron transport chain. H2O2-scavenging enzymes include catalase (CAT; Willekens et al., ), peroxidase (POX; Fan and Huang, ), ascorbate peroxidase (APX) and glutathione reductase (GR; Jahan and Anis, ). In non-enzymatic pathway, Ascorbate (AsA) and glutathione (GSH) are responsible for decreasing H2O2 level (Kapoor et al., ).
Paper: Hydrogen Peroxide Signaling in Plant Development and Abiotic Responses: Crosstalk with Nitric Oxide and Calcium. Lijuan Niu, et al. Front Plant Sci. 2016;7:230. PMC4777889, F1
Pathway figure: The various routes of hydrogen perioxide (H2O2) production and H2O2 removal in plant cells
